Organism: Bacillus subtilis 168
Source: SubtiWiki

Genes in order:
1. ycnE (BSU_03870): unknown
2. ycnD (BSU_03860): NADPH-FMN oxidoreductase

Operon: ycnE to ycnD operon
